Dexamethasone (part 16 of 41)
Homo sapiens, Comparative Toxicogenomics Database, MeSH D003907

- Dexamethasone results in increased expression of and results in increased activity of HSD11B1 protein (PMID 20922465)
- [INS protein co-treated with Dexamethasone co-treated with 1-Methyl-3-isobutylxanthine co-treated with Indomethacin co-treated with bisphenol S] results in increased expression of HSD11B1 mRNA (PMID 28628672)
- [INS protein co-treated with Dexamethasone co-treated with 1-Methyl-3-isobutylxanthine co-treated with Indomethacin] results in increased expression of HSD11B1 mRNA (PMID 28628672)
- NR3C1 protein affects the reaction [Dexamethasone results in increased expression of and results in increased activity of HSD11B1 protein] (PMID 20922465)
- Rosiglitazone inhibits the reaction [[Dexamethasone co-treated with 1-Methyl-3-isobutylxanthine] results in decreased expression of HSD11B1 mRNA] (PMID 19186324)
- HSD11B2 protein results in increased metabolism of Dexamethasone (PMID 16549198)
- HSD11B2 protein results in increased oxidation of Dexamethasone (PMID 16857225)
- Thiram inhibits the reaction [HSD11B2 protein results in increased oxidation of Dexamethasone] (PMID 16857225)
- [INS protein co-treated with Dexamethasone co-treated with 1-Methyl-3-isobutylxanthine co-treated with Indomethacin co-treated with bisphenol A] results in increased expression of HSD17B6 mRNA (PMID 28628672)
- [INS protein co-treated with Dexamethasone co-treated with 1-Methyl-3-isobutylxanthine co-treated with Indomethacin co-treated with bisphenol A] results in decreased expression of HSP90AA1 mRNA (PMID 28628672)
- [INS protein co-treated with Dexamethasone co-treated with 1-Methyl-3-isobutylxanthine co-treated with Indomethacin co-treated with bisphenol S] results in decreased expression of HSP90AA1 mRNA (PMID 28628672)
- [INS protein co-treated with Dexamethasone co-treated with 1-Methyl-3-isobutylxanthine co-treated with Indomethacin co-treated with bisphenol A] results in decreased expression of HSP90AB1 mRNA (PMID 28628672)
- [INS protein co-treated with Dexamethasone co-treated with 1-Methyl-3-isobutylxanthine co-treated with Indomethacin co-treated with bisphenol F] results in decreased expression of HSP90AB1 mRNA (PMID 28628672)
- [INS protein co-treated with Dexamethasone co-treated with 1-Methyl-3-isobutylxanthine co-treated with Indomethacin co-treated with bisphenol S] results in decreased expression of HSP90AB1 mRNA (PMID 28628672)
- [INS protein co-treated with Dexamethasone co-treated with 1-Methyl-3-isobutylxanthine co-treated with Indomethacin co-treated with bisphenol F] results in decreased expression of HSPA12A mRNA (PMID 28628672)
- [INS protein co-treated with Dexamethasone co-treated with 1-Methyl-3-isobutylxanthine co-treated with Indomethacin co-treated with bisphenol S] results in decreased expression of HSPA12A mRNA (PMID 28628672)
- [INS protein co-treated with Dexamethasone co-treated with 1-Methyl-3-isobutylxanthine co-treated with Indomethacin co-treated with bisphenol A] results in increased expression of HSPA1A mRNA (PMID 28628672)
- [INS protein co-treated with Dexamethasone co-treated with 1-Methyl-3-isobutylxanthine co-treated with Indomethacin co-treated with bisphenol F] results in increased expression of HSPA1A mRNA (PMID 28628672)
- [INS protein co-treated with Dexamethasone co-treated with 1-Methyl-3-isobutylxanthine co-treated with Indomethacin co-treated with bisphenol S] results in increased expression of HSPA1L mRNA (PMID 28628672)
- [INS protein co-treated with Dexamethasone co-treated with 1-Methyl-3-isobutylxanthine co-treated with Indomethacin] results in increased expression of HSPA2 mRNA (PMID 28628672)
- [INS protein co-treated with Dexamethasone co-treated with 1-Methyl-3-isobutylxanthine co-treated with Indomethacin co-treated with bisphenol A] results in decreased expression of HSPA9 mRNA (PMID 28628672)
- HSPB1 protein results in decreased susceptibility to Dexamethasone (PMID 12855565)
- [INS protein co-treated with Dexamethasone co-treated with 1-Methyl-3-isobutylxanthine co-treated with Indomethacin co-treated with bisphenol S] results in increased expression of HSPB6 mRNA (PMID 28628672)
- [INS protein co-treated with Dexamethasone co-treated with 1-Methyl-3-isobutylxanthine co-treated with Indomethacin] results in decreased expression of HSPB7 mRNA (PMID 28628672)
- [INS protein co-treated with Dexamethasone co-treated with 1-Methyl-3-isobutylxanthine co-treated with Indomethacin co-treated with bisphenol F] results in increased expression of HSPBP1 mRNA (PMID 28628672)
- [IFNG protein co-treated with bisphenol AF] inhibits the reaction [[INS protein co-treated with 1-Methyl-3-isobutylxanthine co-treated with Dexamethasone co-treated with Rosiglitazone] results in increased expression of HSPD1 protein] (PMID 31596606)
- [INS protein co-treated with 1-Methyl-3-isobutylxanthine co-treated with Dexamethasone co-treated with Rosiglitazone] results in increased expression of HSPD1 protein (PMID 31596606)
- [INS protein co-treated with Dexamethasone co-treated with 1-Methyl-3-isobutylxanthine co-treated with Indomethacin co-treated with bisphenol F] results in decreased expression of HSPD1 mRNA (PMID 28628672)
- [INS protein co-treated with Dexamethasone co-treated with 1-Methyl-3-isobutylxanthine co-treated with Indomethacin co-treated with bisphenol S] results in decreased expression of HSPD1P5 mRNA (PMID 28628672)
- [INS protein co-treated with Dexamethasone co-treated with 1-Methyl-3-isobutylxanthine co-treated with Indomethacin co-treated with bisphenol A] results in decreased expression of HSPD1P6 mRNA (PMID 28628672)
- [INS protein co-treated with Dexamethasone co-treated with 1-Methyl-3-isobutylxanthine co-treated with Indomethacin co-treated with bisphenol F] results in decreased expression of HSPD1P6 mRNA (PMID 28628672)
- [INS protein co-treated with Dexamethasone co-treated with 1-Methyl-3-isobutylxanthine co-treated with Indomethacin co-treated with bisphenol S] results in decreased expression of HSPD1P6 mRNA (PMID 28628672)
- [INS protein co-treated with Dexamethasone co-treated with 1-Methyl-3-isobutylxanthine co-treated with Indomethacin co-treated with bisphenol F] results in increased expression of HSPE1 mRNA (PMID 28628672)
- [INS protein co-treated with Dexamethasone co-treated with 1-Methyl-3-isobutylxanthine co-treated with Indomethacin co-treated with bisphenol A] results in increased expression of HTATSF1 mRNA (PMID 28628672)
- [INS protein co-treated with Dexamethasone co-treated with 1-Methyl-3-isobutylxanthine co-treated with Indomethacin] results in decreased expression of HTR2B mRNA (PMID 28628672)
- [Dexamethasone co-treated with Metoclopramide] results in decreased activity of HTR3A protein (PMID 15329590)
- [Dexamethasone co-treated with ramosetron] results in decreased activity of HTR3A protein (PMID 15329590)
- [INS protein co-treated with Dexamethasone co-treated with 1-Methyl-3-isobutylxanthine co-treated with Indomethacin co-treated with bisphenol F] results in decreased expression of HTT mRNA (PMID 28628672)
- [INS protein co-treated with Dexamethasone co-treated with 1-Methyl-3-isobutylxanthine co-treated with Indomethacin co-treated with bisphenol F] results in decreased expression of HUWE1 mRNA (PMID 28628672)
- [INS protein co-treated with Dexamethasone co-treated with 1-Methyl-3-isobutylxanthine co-treated with Indomethacin co-treated with bisphenol S] results in decreased expression of HUWE1 mRNA (PMID 28628672)
- [INS protein co-treated with Dexamethasone co-treated with 1-Methyl-3-isobutylxanthine co-treated with Indomethacin co-treated with bisphenol A] results in decreased expression of HYCC1 mRNA (PMID 28628672)
- [INS protein co-treated with Dexamethasone co-treated with 1-Methyl-3-isobutylxanthine co-treated with Indomethacin co-treated with bisphenol S] results in decreased expression of HYCC2 mRNA (PMID 28628672)
- [INS protein co-treated with Dexamethasone co-treated with 1-Methyl-3-isobutylxanthine co-treated with Indomethacin co-treated with bisphenol F] results in increased expression of HYLS1 mRNA (PMID 28628672)
- [INS protein co-treated with Dexamethasone co-treated with 1-Methyl-3-isobutylxanthine co-treated with Indomethacin co-treated with bisphenol F] affects the expression of HYPK mRNA (PMID 28628672)
- [INS protein co-treated with Dexamethasone co-treated with 1-Methyl-3-isobutylxanthine co-treated with Indomethacin co-treated with bisphenol F] results in decreased expression of IARS2 mRNA (PMID 28628672)
- [INS protein co-treated with Dexamethasone co-treated with 1-Methyl-3-isobutylxanthine co-treated with Indomethacin co-treated with bisphenol F] results in decreased expression of ICA1 mRNA (PMID 28628672)
- Dexamethasone inhibits the reaction [Tretinoin results in increased expression of ICAM1 protein] (PMID 18055984)
- [INS protein co-treated with Dexamethasone co-treated with 1-Methyl-3-isobutylxanthine co-treated with Indomethacin] results in decreased expression of ICAM1 mRNA (PMID 28628672)
- [INS protein co-treated with Dexamethasone co-treated with 1-Methyl-3-isobutylxanthine co-treated with Indomethacin co-treated with bisphenol A] results in increased expression of ICOSLG mRNA (PMID 28628672)
- [INS protein co-treated with Dexamethasone co-treated with 1-Methyl-3-isobutylxanthine co-treated with Indomethacin co-treated with bisphenol F] results in increased expression of ID1 mRNA (PMID 28628672)
- [INS protein co-treated with Dexamethasone co-treated with 1-Methyl-3-isobutylxanthine co-treated with Indomethacin co-treated with bisphenol S] results in decreased expression of ID1 mRNA (PMID 28628672)
- [INS protein co-treated with Dexamethasone co-treated with 1-Methyl-3-isobutylxanthine co-treated with Indomethacin co-treated with bisphenol S] results in increased expression of ID2 mRNA (PMID 28628672)
- [INS protein co-treated with Dexamethasone co-treated with 1-Methyl-3-isobutylxanthine co-treated with Indomethacin] results in decreased expression of IER3 mRNA (PMID 28628672)
- [INS protein co-treated with Dexamethasone co-treated with 1-Methyl-3-isobutylxanthine co-treated with Indomethacin] results in decreased expression of IFI27 mRNA (PMID 28628672)
- [INS protein co-treated with Dexamethasone co-treated with 1-Methyl-3-isobutylxanthine co-treated with Indomethacin co-treated with bisphenol F] results in increased expression of IFI30 mRNA (PMID 28628672)
- [INS protein co-treated with Dexamethasone co-treated with 1-Methyl-3-isobutylxanthine co-treated with Indomethacin] results in decreased expression of IFI30 mRNA (PMID 28628672)
- [INS protein co-treated with Dexamethasone co-treated with 1-Methyl-3-isobutylxanthine co-treated with Indomethacin] results in decreased expression of IFIT2 mRNA (PMID 28628672)
- [INS protein co-treated with Dexamethasone co-treated with 1-Methyl-3-isobutylxanthine co-treated with Indomethacin co-treated with bisphenol F] results in increased expression of IFITM1 mRNA (PMID 28628672)
- [INS protein co-treated with Dexamethasone co-treated with 1-Methyl-3-isobutylxanthine co-treated with Indomethacin co-treated with bisphenol S] affects the expression of IFITM1 mRNA (PMID 28628672)
- [INS protein co-treated with Dexamethasone co-treated with 1-Methyl-3-isobutylxanthine co-treated with Indomethacin co-treated with bisphenol A] results in increased expression of IFITM2 mRNA (PMID 28628672)
- [INS protein co-treated with Dexamethasone co-treated with 1-Methyl-3-isobutylxanthine co-treated with Indomethacin co-treated with bisphenol F] results in increased expression of IFITM2 mRNA (PMID 28628672)
- [INS protein co-treated with Dexamethasone co-treated with 1-Methyl-3-isobutylxanthine co-treated with Indomethacin co-treated with bisphenol S] results in increased expression of IFITM2 mRNA (PMID 28628672)
- [INS protein co-treated with Dexamethasone co-treated with 1-Methyl-3-isobutylxanthine co-treated with Indomethacin co-treated with bisphenol A] results in increased expression of IFITM3 mRNA (PMID 28628672)
- [INS protein co-treated with Dexamethasone co-treated with 1-Methyl-3-isobutylxanthine co-treated with Indomethacin co-treated with bisphenol F] results in increased expression of IFITM3 mRNA (PMID 28628672)
- [INS protein co-treated with Dexamethasone co-treated with 1-Methyl-3-isobutylxanthine co-treated with Indomethacin co-treated with bisphenol F] results in increased expression of IFITM4P mRNA (PMID 28628672)
- [INS protein co-treated with Dexamethasone co-treated with 1-Methyl-3-isobutylxanthine co-treated with Indomethacin co-treated with bisphenol S] results in increased expression of IFITM4P mRNA (PMID 28628672)
- Dexamethasone inhibits the reaction [Lipopolysaccharides results in increased expression of IFNG protein] (PMID 27568862)
- Dexamethasone inhibits the reaction [[TNF protein co-treated with IFNG protein] results in increased expression of IL18BP mRNA] (PMID 32679548)
- Dexamethasone inhibits the reaction [[TNF protein co-treated with IFNG protein] results in increased expression of IL1B mRNA] (PMID 32679548)
- Dexamethasone inhibits the reaction [[TNF protein co-treated with IFNG protein] results in increased expression of TNF mRNA] (PMID 32679548)
- Dexamethasone inhibits the reaction [[TNF protein co-treated with IFNG protein] results in increased phosphorylation of MAPK1 protein] (PMID 32679548)
- Dexamethasone inhibits the reaction [[TNF protein co-treated with IFNG protein] results in increased phosphorylation of MAPK3 protein] (PMID 32679548)
- Dexamethasone inhibits the reaction [[TNF protein co-treated with IFNG protein] results in increased phosphorylation of MAPK8 protein] (PMID 32679548)
- Dexamethasone inhibits the reaction [[TNF protein co-treated with IFNG protein] results in increased phosphorylation of RELA protein] (PMID 32679548)
- IFNG protein inhibits the reaction [[INS protein co-treated with 1-Methyl-3-isobutylxanthine co-treated with Dexamethasone co-treated with Rosiglitazone co-treated with bisphenol AF] results in increased expression of UCP1 mRNA] (PMID 31596606)
- IFNG protein promotes the reaction [bisphenol AF inhibits the reaction [[INS protein co-treated with 1-Methyl-3-isobutylxanthine co-treated with Dexamethasone co-treated with Rosiglitazone] results in decreased expression of IRF1 mRNA]] (PMID 31596606)
- IFNG protein promotes the reaction [[INS protein co-treated with 1-Methyl-3-isobutylxanthine co-treated with Dexamethasone co-treated with Rosiglitazone co-treated with bisphenol AF] results in increased expression of STAT1 mRNA] (PMID 31596606)
- IFNG protein promotes the reaction [[INS protein co-treated with 1-Methyl-3-isobutylxanthine co-treated with Dexamethasone co-treated with Rosiglitazone] results in increased expression of STAT1 protein] (PMID 31596606)
- [INS protein co-treated with Dexamethasone co-treated with 1-Methyl-3-isobutylxanthine co-treated with Indomethacin co-treated with bisphenol A] results in increased expression of IFT20 mRNA (PMID 28628672)
- [INS protein co-treated with Dexamethasone co-treated with 1-Methyl-3-isobutylxanthine co-treated with Indomethacin co-treated with bisphenol F] results in decreased expression of IFT46 mRNA (PMID 28628672)
- [INS protein co-treated with Dexamethasone co-treated with 1-Methyl-3-isobutylxanthine co-treated with Indomethacin co-treated with bisphenol A] results in increased expression of IFT70B mRNA (PMID 28628672)
- [INS protein co-treated with Dexamethasone co-treated with 1-Methyl-3-isobutylxanthine co-treated with Indomethacin co-treated with bisphenol A] results in increased expression of IFT74 mRNA (PMID 28628672)
- [INS protein co-treated with Dexamethasone co-treated with 1-Methyl-3-isobutylxanthine co-treated with Indomethacin co-treated with bisphenol F] results in increased expression of IFT74 mRNA (PMID 28628672)
- [Dexamethasone co-treated with Sirolimus] inhibits the reaction [IGF1 protein results in increased phosphorylation of RPS6KB1 protein] (PMID 15070696)
- [Dexamethasone co-treated with Sirolimus] results in decreased activity of IGF1 protein (PMID 15070696)
- [INS protein co-treated with Dexamethasone co-treated with 1-Methyl-3-isobutylxanthine co-treated with Indomethacin] results in increased expression of IGF1 mRNA (PMID 28628672)
- [INS protein co-treated with Dexamethasone co-treated with 1-Methyl-3-isobutylxanthine co-treated with Indomethacin co-treated with bisphenol A] results in increased expression of IGF2 mRNA (PMID 28628672)
- [INS protein co-treated with Dexamethasone co-treated with 1-Methyl-3-isobutylxanthine co-treated with Indomethacin co-treated with bisphenol S] results in decreased expression of IGF2 mRNA (PMID 28628672)
- [INS protein co-treated with Dexamethasone co-treated with 1-Methyl-3-isobutylxanthine co-treated with Indomethacin] results in increased expression of IGF2 mRNA (PMID 28628672)
- [INS protein co-treated with Dexamethasone co-treated with 1-Methyl-3-isobutylxanthine co-treated with Indomethacin co-treated with bisphenol F] results in decreased expression of IGF2BP1 mRNA (PMID 28628672)
- [INS protein co-treated with Dexamethasone co-treated with 1-Methyl-3-isobutylxanthine co-treated with Indomethacin co-treated with bisphenol S] results in decreased expression of IGF2BP1 mRNA (PMID 28628672)
- [INS protein co-treated with Dexamethasone co-treated with 1-Methyl-3-isobutylxanthine co-treated with Indomethacin co-treated with bisphenol A] results in decreased expression of IGF2BP3 mRNA (PMID 28628672)
- [INS protein co-treated with Dexamethasone co-treated with 1-Methyl-3-isobutylxanthine co-treated with Indomethacin co-treated with bisphenol F] results in decreased expression of IGF2BP3 mRNA (PMID 28628672)
- [INS protein co-treated with Dexamethasone co-treated with 1-Methyl-3-isobutylxanthine co-treated with Indomethacin co-treated with bisphenol S] results in decreased expression of IGF2BP3 mRNA (PMID 28628672)
- Dexamethasone promotes the reaction [8-Bromo Cyclic Adenosine Monophosphate results in increased expression of IGFBP1 mRNA] (PMID 23275455)
- [Dexamethasone results in increased phosphorylation of and results in increased activity of NR3C1 protein] which results in increased expression of IGFBP1 mRNA (PMID 18483179)
- [INS protein co-treated with Dexamethasone co-treated with 1-Methyl-3-isobutylxanthine co-treated with Indomethacin] results in increased expression of IGFBP2 mRNA (PMID 28628672)
- [INS protein co-treated with Dexamethasone co-treated with 1-Methyl-3-isobutylxanthine co-treated with Indomethacin] results in decreased expression of IGFBP3 mRNA (PMID 28628672)
- [INS protein co-treated with Dexamethasone co-treated with 1-Methyl-3-isobutylxanthine co-treated with Indomethacin] results in increased expression of IGFBP5 mRNA (PMID 28628672)
- [INS protein co-treated with Dexamethasone co-treated with 1-Methyl-3-isobutylxanthine co-treated with Indomethacin] results in decreased expression of IGFBP6 mRNA (PMID 28628672)
- [INS protein co-treated with Dexamethasone co-treated with 1-Methyl-3-isobutylxanthine co-treated with Indomethacin co-treated with bisphenol A] results in decreased expression of IGIP mRNA (PMID 28628672)
- [INS protein co-treated with Dexamethasone co-treated with 1-Methyl-3-isobutylxanthine co-treated with Indomethacin co-treated with bisphenol F] results in decreased expression of IGIP mRNA (PMID 28628672)
- [INS protein co-treated with Dexamethasone co-treated with 1-Methyl-3-isobutylxanthine co-treated with Indomethacin co-treated with bisphenol S] results in decreased expression of IGIP mRNA (PMID 28628672)
- [INS protein co-treated with Dexamethasone co-treated with 1-Methyl-3-isobutylxanthine co-treated with Indomethacin co-treated with bisphenol A] results in decreased expression of IGLL3P mRNA (PMID 28628672)
- [INS protein co-treated with Dexamethasone co-treated with 1-Methyl-3-isobutylxanthine co-treated with Indomethacin co-treated with bisphenol F] results in decreased expression of IGLL3P mRNA (PMID 28628672)
- [INS protein co-treated with Dexamethasone co-treated with 1-Methyl-3-isobutylxanthine co-treated with Indomethacin co-treated with bisphenol S] results in decreased expression of IGLL3P mRNA (PMID 28628672)
- [INS protein co-treated with Dexamethasone co-treated with 1-Methyl-3-isobutylxanthine co-treated with Indomethacin co-treated with bisphenol A] results in increased expression of IGSF10 mRNA (PMID 28628672)
- [INS protein co-treated with Dexamethasone co-treated with 1-Methyl-3-isobutylxanthine co-treated with Indomethacin co-treated with bisphenol A] results in increased expression of IK mRNA (PMID 28628672)
- [INS protein co-treated with Dexamethasone co-treated with 1-Methyl-3-isobutylxanthine co-treated with Indomethacin co-treated with bisphenol F] results in increased expression of IK mRNA (PMID 28628672)
- afuresertib promotes the reaction [[pomalidomide co-treated with Dexamethasone] results in decreased expression of IKZF1 protein] (PMID 29928335)
- [pomalidomide co-treated with Dexamethasone] results in decreased expression of IKZF1 protein (PMID 29928335)
- afuresertib promotes the reaction [[pomalidomide co-treated with Dexamethasone] results in decreased expression of IKZF3 protein] (PMID 29928335)
- [pomalidomide co-treated with Dexamethasone] results in decreased expression of IKZF3 protein (PMID 29928335)
- Dexamethasone inhibits the reaction [Lipopolysaccharides results in increased expression of IL10 protein] (PMID 27568862)
- IL10 protein promotes the reaction [Dexamethasone results in decreased expression of IL2 protein] (PMID 9580644)
- [Rosiglitazone co-treated with TF protein co-treated with INS protein co-treated with Dexamethasone co-treated with 1-Methyl-3-isobutylxanthine co-treated with Hydrocortisone co-treated with Triiodothyronine] results in decreased expression of IL10 mRNA (PMID 33476690)
- Rosmarinic Acid inhibits the reaction [[Rosiglitazone co-treated with TF protein co-treated with INS protein co-treated with Dexamethasone co-treated with 1-Methyl-3-isobutylxanthine co-treated with Hydrocortisone co-treated with Triiodothyronine] results in decreased expression of IL10 mRNA] (PMID 33476690)
- [INS protein co-treated with Dexamethasone co-treated with 1-Methyl-3-isobutylxanthine co-treated with Indomethacin co-treated with bisphenol A] results in increased expression of IL10RB mRNA (PMID 28628672)
- [INS protein co-treated with Dexamethasone co-treated with 1-Methyl-3-isobutylxanthine co-treated with Indomethacin co-treated with bisphenol A] results in increased expression of IL11RA mRNA (PMID 28628672)
- Dexamethasone inhibits the reaction [lipopolysaccharide, E coli O55-B5 results in increased secretion of IL12B protein] (PMID 36416909)
- Dexamethasone inhibits the reaction [Lipopolysaccharides results in increased expression of IL12B protein] (PMID 27568862)
- Dexamethasone inhibits the reaction [Lipopolysaccharides results in increased expression of IL13 protein] (PMID 27568862)
- [INS protein co-treated with Dexamethasone co-treated with 1-Methyl-3-isobutylxanthine co-treated with Indomethacin co-treated with bisphenol A] results in decreased expression of IL13RA2 mRNA (PMID 28628672)
- [INS protein co-treated with Dexamethasone co-treated with 1-Methyl-3-isobutylxanthine co-treated with Indomethacin] results in decreased expression of IL13RA2 mRNA (PMID 28628672)
- Dexamethasone inhibits the reaction [Lipopolysaccharides results in increased expression of IL15 protein] (PMID 27568862)
- [Rosiglitazone co-treated with TF protein co-treated with INS protein co-treated with Dexamethasone co-treated with 1-Methyl-3-isobutylxanthine co-treated with Hydrocortisone co-treated with Triiodothyronine] results in decreased expression of IL17A mRNA (PMID 33476690)
- Rosmarinic Acid inhibits the reaction [[Rosiglitazone co-treated with TF protein co-treated with INS protein co-treated with Dexamethasone co-treated with 1-Methyl-3-isobutylxanthine co-treated with Hydrocortisone co-treated with Triiodothyronine] results in decreased expression of IL17A mRNA] (PMID 33476690)
- [INS protein co-treated with Dexamethasone co-treated with 1-Methyl-3-isobutylxanthine co-treated with Indomethacin co-treated with bisphenol A] results in increased expression of IL17RC mRNA (PMID 28628672)
- Dexamethasone inhibits the reaction [TNF protein results in increased secretion of IL18 protein] (PMID 18951874)
- Hydrogen Peroxide inhibits the reaction [Dexamethasone inhibits the reaction [TNF protein results in increased secretion of IL18 protein]] (PMID 18951874)
- Theophylline inhibits the reaction [Hydrogen Peroxide inhibits the reaction [Dexamethasone inhibits the reaction [TNF protein results in increased secretion of IL18 protein]]] (PMID 18951874)
- Theophylline inhibits the reaction [Tobacco Smoke Pollution inhibits the reaction [Dexamethasone inhibits the reaction [TNF protein results in increased secretion of IL18 protein]]] (PMID 18951874)
- Tobacco Smoke Pollution inhibits the reaction [Dexamethasone inhibits the reaction [TNF protein results in increased secretion of IL18 protein]] (PMID 18951874)
- Dexamethasone inhibits the reaction [IL1A protein results in increased expression of PTGS1 mRNA] (PMID 15167967)
- Dexamethasone inhibits the reaction [IL1A protein results in increased expression of PTGS1 protein] (PMID 15167967)
- Dexamethasone inhibits the reaction [IL1A protein results in increased expression of PTGS2 mRNA] (PMID 15167967)
- Dexamethasone inhibits the reaction [IL1A protein results in increased expression of PTGS2 protein] (PMID 15167967)
- Dexamethasone affects the reaction [IL1B protein affects the expression of ITGB1 mRNA] (PMID 35405071)
- Dexamethasone affects the reaction [IL1B protein affects the expression of MMP2 mRNA] (PMID 35405071)
- Dexamethasone affects the reaction [IL1B protein affects the expression of TJP1 mRNA] (PMID 35405071)
- [Dexamethasone co-treated with Aurothioglucose] inhibits the reaction [IL1B protein results in increased expression of TYMP mRNA] (PMID 15990992)
- Dexamethasone inhibits the reaction [ciglitazone results in increased expression of [IL1B protein results in increased expression of PTGS2 protein]] (PMID 12517972)
- Dexamethasone inhibits the reaction [Dinoprostone promotes the reaction [IL1B protein results in increased expression of PTGS2 protein]] (PMID 11112151)
- Dexamethasone inhibits the reaction [IL1B protein results in increased abundance of Dehydroepiandrosterone Sulfate] (PMID 12548226)
- Dexamethasone inhibits the reaction [IL1B protein results in increased abundance of Dinoprost] (PMID 12548226, 16354411)
- Dexamethasone inhibits the reaction [IL1B protein results in increased abundance of Dinoprostone] (PMID 12517972, 12548226, 16354411)
- Dexamethasone inhibits the reaction [IL1B protein results in increased activity of MMP12 protein] (PMID 16359550)
- Dexamethasone inhibits the reaction [IL1B protein results in increased expression of and results in increased activity of PTGS2 protein] (PMID 12517972)
- Dexamethasone inhibits the reaction [IL1B protein results in increased expression of IL6] (PMID 20884859)
- Dexamethasone inhibits the reaction [IL1B protein results in increased expression of IL6 protein] (PMID 12548226, 16354411)
- Dexamethasone inhibits the reaction [IL1B protein results in increased expression of MMP12 mRNA] (PMID 16359550)
- Dexamethasone inhibits the reaction [IL1B protein results in increased expression of PTGES] (PMID 25314295)
- Dexamethasone inhibits the reaction [IL1B protein results in increased expression of PTGS2 mRNA] (PMID 16354411)
- Dexamethasone inhibits the reaction [IL1B protein results in increased expression of PTGS2 protein] (PMID 11112151, 16354411)
- Dexamethasone inhibits the reaction [IL1B protein results in increased expression of SELE mRNA] (PMID 9371735)
- Dexamethasone inhibits the reaction [IL1B protein results in increased expression of TNF] (PMID 20884859)
- Dexamethasone inhibits the reaction [IL1B protein results in increased expression of TNF protein] (PMID 7575673)
- Dexamethasone inhibits the reaction [lipopolysaccharide, E. coli O26-B6 results in increased expression of IL1B mRNA] (PMID 24603311)
- Dexamethasone inhibits the reaction [lipopolysaccharide, Escherichia coli O111 B4 results in increased expression of IL1B protein] (PMID 30924981)
- Dexamethasone inhibits the reaction [lipopolysaccharide, Escherichia coli O111 B4 results in increased secretion of IL1B protein] (PMID 37467946)
- Dexamethasone inhibits the reaction [Lipopolysaccharides results in increased expression of IL1B protein] (PMID 15337628, 27568862, 34197882)
- Dexamethasone inhibits the reaction [Lipopolysaccharides results in increased secretion of IL1B protein] (PMID 27568862, 9259316)
- Dexamethasone inhibits the reaction [N-(2-cyclohexyloxy-4-nitrophenyl)methanesulfonamide results in increased expression of [IL1B protein results in increased expression of PTGS2 protein]] (PMID 12517972)
- Dexamethasone inhibits the reaction [[Tetradecanoylphorbol Acetate co-treated with Calcimycin] results in increased expression of IL1B protein] (PMID 24131540)
- Dexamethasone inhibits the reaction [TNF protein results in increased expression of IL1B mRNA] (PMID 11397893)
- Dexamethasone inhibits the reaction [TNF protein results in increased secretion of IL1B protein] (PMID 11397893)
- IL1B protein inhibits the reaction [[TGFB3 protein co-treated with Ascorbic Acid co-treated with Dexamethasone] results in decreased expression of MMP13 mRNA] (PMID 26526931)
- IL1B protein inhibits the reaction [[TGFB3 protein co-treated with Ascorbic Acid co-treated with Dexamethasone] results in increased expression of SOX9 mRNA] (PMID 26526931)
- IL1B protein results in decreased susceptibility to [TGFB3 protein co-treated with Ascorbic Acid co-treated with Dexamethasone] (PMID 26526931)
